EC 4.2.3.94: gamma-curcumene synthase (BRENDA)
Reaction: (2E,6E)-farnesyl diphosphate = gamma-curcumene + diphosphate
Class: Lyases > Carbon-oxygen lyases > Acting on phosphates
Synonyms: PatTpsA
MetaCyc pathways: curcumene biosynthesis

Protein:
- Q49SP7 (patchouli); Pogostemon cablin [Deguerry 2006]

Substrates and products:
- (2E,6E)-farnesyl diphosphate -> gamma-curcumene + diphosphate (product: major product); Pogostemon cablin [Deguerry 2006]

Source tissue:
- plant oil gland; Pogostemon cablin [Deguerry 2006]

Cloning:
- expressed in Escherichia coli BL21(DE3) cells; Pogostemon cablin [Deguerry 2006]

Names used:
- PatTpsA; Pogostemon cablin [Deguerry 2006]

References:
[Deguerry 2006] Deguerry, F.; Pastore, L.; Wu, S.; Clark, A.; Chappell, J.; Schalk, M. The diverse sesquiterpene profile of patchouli, Pogostemon cablin, is correlated with a limited number of sesquiterpene synthases (2006), Arch. Biochem. Biophys., 454, 123-136.